RPL28: innate immunity interactions
Curated in InnateDB. Organism: Homo sapiens.

RNF2 interacts with RPL28 (physical association). anti bait coimmunoprecipitation, epithelial cell, prostate gland, PMID 24457600; affinity chromatography technology, PMID 24457600
RPL28 interacts with STAU1 (physical association). tandem affinity purification, epithelial cell, embryonic kidney cell line, PMID 16049941
Ubiquitination reaction involving RPL28 and UBB (ubiquitination reaction). ubiquitinase assay, T cell, T-lymphocyte cell line, PMID 24816145